Compound: cis-3-Chloro-2-propene-1-ol
KEGG compound C06612
Also called: cis-3-Chloroallyl alcohol

Properties:
  Formula: C3H5ClO
  Exact mass: 92.0029
  Mol weight: 92.52

Reactions:
  cis-3-Chloro-2-propene-1-ol + NAD+ <=> cis-3-Chloroallyl aldehyde + NADH + H+ (R05234, EC 1.1.1.1)
  cis-1,3-Dichloropropene + H2O <=> cis-3-Chloro-2-propene-1-ol + Hydrochloric acid (R05368, EC 3.8.1.5)

Pathways:
  Chloroalkane and chloroalkene degradation (map00625)
  Metabolic pathways (map01100)
  Microbial metabolism in diverse environments (map01120)

Cross-references:
  PubChem: 8838
  NIKKAJI: J353.537A
